# catechol 2,3-dioxygenase
KEGG ortholog K00446
Symbol: dmpB, xylE
EC: 1.13.11.2

Reactions catalysed:
- Catechol + Oxygen <=> 2-Hydroxymuconate semialdehyde (R00816)
- 2,3-Dihydroxytoluene + Oxygen <=> 2-Hydroxy-6-keto-2,4-heptadienoate (R04089)
- 4-Methylcatechol + Oxygen <=> 2-Hydroxy-5-methyl-cis,cis-muconic semialdehyde (R05295)
- 3-Vinylcatechol + Oxygen <=> 2-Hydroxy-6-oxoocta-2,4,7-trienoate (R05404)
- 4-Chlorocatechol + Oxygen <=> 5-Chloro-2-hydroxymuconic semialdehyde (R05406)
- 3-Sulfocatechol + Oxygen + H2O <=> 2-Hydroxymuconate + Sulfite (R07795)

Pathways:
- Chlorocyclohexane and chlorobenzene degradation (map00361)
- Benzoate degradation (map00362)
- Xylene degradation (map00622)
- Styrene degradation (map00643)
- Metabolic pathways (map01100)
- Microbial metabolism in diverse environments (map01120)
- Degradation of aromatic compounds (map01220)

Modules:
- Catechol meta-cleavage, catechol => acetyl-CoA / 4-methylcatechol => propanoyl-CoA (M00569)

Functional classification:
- Enzymes > 1. Oxidoreductases > 1.13  Acting on single donors with incorporation of molecular oxygen (oxygenases) > 1.13.11  With incorporation of two atoms of oxygen > 1.13.11.2  catechol 2,3-dioxygenase
- Dioxygenases [br01602.html] > Dioxygenases in aromatic ring cleavage

Cross-references:
- GO: 0018577

References:
- Benjamin RC et al. Nucleotide sequence of xylE from the TOL pDK1 plasmid and structural comparison with isofunctional catechol-2,3-dioxygenase genes from TOL, pWW0 and NAH7. J Bacteriol 173:2724-8 (1991) PMID:1672868
